Equation: ATP = 3',5'-cyclic AMP + diphosphate
Left side:
- ATP [ATP(4−)]: CHEBI:30616; formula C10H12N5O13P3, charge -4; SMILES Nc1ncnc2c1ncn2[C@@H]1O[C@H](COP(=O)([O-])OP(=O)([O-])OP(=O)([O-])[O-])[C@@H](O)[C@H]1O
Right side:
- 3',5'-cyclic AMP [3',5'-cyclic AMP(1−)]: CHEBI:58165; formula C10H11N5O6P, charge -1; SMILES Nc1ncnc2c1ncn2[C@@H]1O[C@@H]2COP(=O)([O-])O[C@H]2[C@H]1O
- diphosphate [diphosphate(3−)]: CHEBI:33019; formula HO7P2, charge -3; SMILES O=P([O-])([O-])OP(=O)([O-])O
Reaction SMILES (left to right): NC1=NC=NC2=C1N=CN2[C@@H]1O[C@H](COP(=O)([O-])OP(=O)([O-])OP(=O)([O-])[O-])[C@@H](O)[C@H]1O>>NC1=C2N=CN([C@@H]3O[C@@H]4COP(=O)([O-])O[C@H]4[C@H]3O)C2=NC=N1.O=P([O-])([O-])OP(=O)([O-])O
Status: approved, chemically balanced.

Enzymes curated in Swiss-Prot (95 proteins, 49 organisms):
- Aeromonas hydrophila: cyaB (O69199; experimental; PMID:22984449); cya (Q59119)
- Bacillus anthracis: cya (P40136; experimental; PMID:11807546, PMID:2108958, PMID:6285339)
- Bordetella pertussis (strain Tohama I / ATCC BAA-589 / NCTC 13251): cya (P0DKX7; experimental; PMID:2050107, PMID:2542030)
- Bos taurus (Bovine): ADCY1 (P19754; experimental; PMID:19029295, PMID:2022671, PMID:2472670, PMID:8119955); ADCY7 (Q29450; by similarity)
- Canis lupus familiaris (Dog) (Canis familiaris): ADCY5 (P30803; experimental; PMID:10427002, PMID:11087399, PMID:15591060, PMID:1618857, PMID:16766715, PMID:19243146, PMID:8119955, PMID:8428899, PMID:9748257); ADCY6 (P30804; experimental; PMID:1528892, PMID:17110384, PMID:8119955)
- Dictyostelium discoideum (Social amoeba): acaA (Q03100; experimental; PMID:1348970, PMID:8702473); acgA (Q03101); acrA (Q55F68; physiological direction left-to-right; experimental; PMID:10556070)
- Drosophila melanogaster (Fruit fly): Adcy1 (P32870; experimental; PMID:1739965); ACXE (Q9VK50; by similarity); Ac78C (Q9VP76; experimental; PMID:10603085); Ac76E (Q9VW60; by similarity)
- Euglena gracilis: pacB (Q8S9F1; experimental; PMID:11875575); pacA (Q8S9F2; experimental; PMID:11875575)
- Gallus gallus (Chicken): ADCY9 (Q9DGG6; experimental; PMID:11322775)
- Homo sapiens (Human): ADCY6 (O43306; experimental; PMID:17110384, PMID:17916776); ADCY3 (O60266; by similarity); ADCY9 (O60503; experimental; PMID:10987815, PMID:12972952, PMID:15879435, PMID:9628827); ADCY5 (O95622; experimental; PMID:15385642, PMID:24700542, PMID:26206488); ADCY8 (P40145; by similarity); ADCY7 (P51828; curator inference; PMID:11113152, PMID:18541530, PMID:23229509); ADCY2 (Q08462; experimental; PMID:15385642); ADCY1 (Q08828; by similarity); ADCY4 (Q8NFM4; by similarity); ADCY10 (Q96PN6; experimental; PMID:12609998, PMID:15659711, PMID:24567411, PMID:24616449, PMID:25040695)
- Mus musculus (Mouse): Adcy1 (O88444; experimental; PMID:9662407); Adcy7 (P51829; experimental; PMID:18205980, PMID:40419769, PMID:23229509); Adcy9 (P51830; by similarity); (P83855; curator inference); Adcy5 (P84309; by similarity); Adcy8 (P97490; by similarity); Adcy6 (Q01341; experimental; PMID:1379717, PMID:18071070, PMID:20466003, PMID:20864687, PMID:23753526, PMID:24363043, PMID:24854272); Adcy2 (Q80TL1; by similarity); Adcy10 (Q8C0T9; by similarity); Adcy3 (Q8VHH7; experimental; PMID:11055432, PMID:25329148, PMID:9768837); Adcy4 (Q91WF3; by similarity)
- Mycobacterium tuberculosis (strain ATCC 25618 / H37Rv): lipJ (O07732; physiological direction left-to-right; experimental; PMID:15678099); Rv1264 (P9WMU9; experimental; PMID:11839758); cya (P9WQ35; experimental; PMID:11431477, PMID:11447108, PMID:16403515, PMID:25295175)
- Neurospora crassa (strain ATCC 24698 / 74-OR23-1A / CBS 708.71 / DSM 1257 / FGSC 987): cr-1 (Q01631; experimental; PMID:1680356)
- Rattus norvegicus (Rat): Adcy3 (P21932; experimental; PMID:1633161, PMID:2255909, PMID:24363043); Adcy2 (P26769; experimental; PMID:10427002, PMID:11087399, PMID:15591060, PMID:16766715, PMID:1719547, PMID:19243146, PMID:21596131, PMID:22906005, PMID:24363043, PMID:7761832); Adcy4 (P26770; experimental; PMID:1946437); Adcy8 (P40146; experimental; PMID:8163524, PMID:8557635); Adcy6 (Q03343; experimental; PMID:1409703, PMID:15385642, PMID:17110384, PMID:21606183, PMID:9391159); Adcy5 (Q04400; experimental; PMID:1409703); Adcy10 (Q9Z286; experimental; PMID:12609998, PMID:9874775)
- Saccharomyces cerevisiae (strain ATCC 204508 / S288c) (Baker's yeast): CYR1 (P08678; physiological direction left-to-right; experimental; PMID:2934138)
- Xenopus laevis (African clawed frog): adcy9 (P98999; experimental; PMID:9074644)
- Allostigmatella aurantiaca (Stigmatella aurantiaca): cyaA (P40137); cyaB (P40138)
- Anabaena cylindrica: cya (P43524)
- Bordetella bronchiseptica (strain ATCC BAA-588 / NCTC 13252 / RB50) (Alcaligenes bronchisepticus): cya (Q57506; by similarity)
- Bordetella pertussis (strain ATCC 9797 / DSM 5571 / CCUG 30873 / LMG 14455 / NCTC 10739 / 18323): cya (J7QLC0; by similarity)
- Dickeya chrysanthemi (Pectobacterium chrysanthemi) (Erwinia chrysanthemi): cya (P40130)
- Escherichia coli (strain K12): cyaA (P00936)
- Escherichia coli O157:H7: cyaA (Q8XAP1)
- Escherichia coli O6:H1 (strain CFT073 / ATCC 700928 / UPEC): cyaA (Q8FBP0)
- Euglena longa (Euglenophycean alga) (Astasia longa): pacB (Q76L33; by similarity); pacA (Q76L34; by similarity)
- Glutamicibacter nicotianae (Arthrobacter nicotianae): cya (P27580)
- Haemophilus influenzae (strain ATCC 51907 / DSM 11121 / KW20 / Rd): cyaA (P40134)
- Lachancea kluyveri (Yeast) (Saccharomyces kluyveri): CYR1 (P23466)
- Leishmania donovani: RAC-B (Q25263); RAC-A (Q27675)
- Methanocaldococcus jannaschii (strain ATCC 43067 / DSM 2661 / JAL-1 / JCM 10045 / NBRC 100440) (Methanococcus jannaschii): MJ0240 (Q57692)
- Mycobacterium bovis (strain ATCC BAA-935 / AF2122/97): cya (P0A4Y1; by similarity)
- Mycobacterium tuberculosis (strain CDC 1551 / Oshkosh): MT1302 (P9WMU8); cya (P9WQ34; by similarity)
- Mycosarcoma maydis (Corn smut fungus) (Ustilago maydis): UAC1 (P49606)
- Oryctolagus cuniculus (Rabbit): ADCY5 (P40144; by similarity); ADCY10 (Q866F4; by similarity)
- Pasteurella multocida (strain Pm70): cya (Q05766)
- Podospora anserina (Pleurage anserina): (Q01513)
- Proteus mirabilis: cya (Q59685)
- Rhizobium meliloti (strain 1021) (Ensifer meliloti) (Sinorhizobium meliloti): cya1 (P19485); cya2 (Q52915); cya3 (Q9Z3Q0)
- Salmonella typhi: cyaA (P0A1A8)
- Salmonella typhimurium (strain LT2 / SGSC1412 / ATCC 700720): cyaA (P0A1A7)
- Schizosaccharomyces pombe (strain 972 / ATCC 24843) (Fission yeast): cyr1 (P14605; curator inference; PMID:2178979)
- Shigella flexneri: cyaA (P59739)
- Streptomyces coelicolor (strain ATCC BAA-471 / A3(2) / M145): cya (P40135)
- Streptomyces griseus: cya (Q9WXC3)
- Trypanosoma brucei brucei: ESAG4 (Q26721); GRESAG 4.1 (Q99279); GRESAG 4.3 (Q99280); GRESAG 4.2 (Q99396)
- Trypanosoma congolense: (Q26896)
- Trypanosoma equiperdum: ESAG4C (P26338)
- Yersinia intermedia: cya (P30528)
- Yersinia pestis: cya (P40127)

Literature: PMID:15385642, PMID:10427002, PMID:1719547, PMID:1946437, PMID:9417641, PMID:20521845, PMID:11839758

Enzyme classification: EC 4.6.1.1, adenylate cyclase
Gene Ontology function: GO:0004016 adenylate cyclase activity
Cross-references: EcoCyc ADENYLATECYC-RXN; MetaCyc ADENYLATECYC-RXN; M-CSA M0058; Reactome R-HSA-111930.7; Reactome R-HSA-164377.5; Reactome R-HSA-170676.2; Reactome R-HSA-381607.3; Reactome R-HSA-392129.6; Reactome R-HSA-442715.3; Reactome R-HSA-5211224.7; Reactome R-HSA-5610727.3; KEGG R00089
Rhea entry RHEA:15389.
